Uba6 (MGI:MGI:1913894)
Organism: Mus musculus
Type: Gene Ontology causal activity model

Annotated activities:
- Uba6 acts causally upstream of or within locomotory behavior [PMID 23499007]
- Uba6 acts causally upstream of or within amygdala development [PMID 23499007]
- Uba6 acts causally upstream of or within hippocampus development [PMID 23499007]
- Uba6 acts causally upstream of or within learning [PMID 23499007]
- Uba6 acts causally upstream of or within dendritic spine development (occurs in CNS neuron (sensu Vertebrata); occurs in amygdala) [PMID 23499007]
- Uba6 acts causally upstream of or within ubiquitin-dependent protein catabolic process (input Ube3a) [PMID 23499007]
- Uba6 has ubiquitin activating enzyme activity [PMID 23499007]